# POLG2
Organism: Homo sapiens
Identifier: Q9UHN1
Protein name: DNA polymerase subunit gamma-2

Regulation collected from pathway and interaction resources:
FOXP3 (Forkhead box protein P3) regulates transcription of POLG2 [HTRIdb; PMID 20554955]
Binding partners, no direction known: POLG [HINT, IntAct, Lit-BM-17, SPIKE; PMID 16263719, 17762861, 19837034, 26056153, 26124101, 26496610, 33961781, 37202477, 38151585, 38787958, 17145710]

Intercellular roles and location: intracellular